# peptidyl-prolyl isomerase C (cyclophilin C)
KEGG ortholog K09563
Symbol: PPIC, CYPC
EC: 5.2.1.8

Functional classification
  KEGG Orthology (KO) > Brite Hierarchies > Protein families: genetic information processing > Chaperones and folding catalysts
  Enzymes > 5. Isomerases > 5.2  cis-trans-Isomerases > 5.2.1  cis-trans Isomerases (only sub-subclass identified to date) > 5.2.1.8  peptidylprolyl isomerase
  Chaperones and folding catalysts > Protein folding catalysts > Peptidyl prolyl isomerase > Cyclophilin

Genes in model organisms
  Homo sapiens (human): PPIC
  Mus musculus (house mouse): Ppic
  Rattus norvegicus (rat): Ppic
  Danio rerio (zebrafish): ppic

Cross-references
  GO: 0003755 0016018

References
  Friedman J and Weissman I. Two cytoplasmic candidates for immunophilin action are revealed by affinity for a new cyclophilin: one in the presence and one in the absence of CsA. Cell 66:799-806 (1991) PMID:1652374
  Fluckiger S et al. Cyclophilins, a new family of cross-reactive allergens.
